The SRP-independent Targeting (SND) Family (TC 9.A.64)
======================================================

Transporter Classification Database family. Class 9: Incompletely Characterized Transport Systems; subclass 9.A: Recognized transporters of unknown biochemical mechanism.

Targeting to the endoplasmic reticulum can occur co-translationally by the signal recognition particle (SRP; TC# 3.A.5) pathway or post-translationally by the mammalian transmembrane recognition complex of 40 kDa (TRC40) and homologous yeast guided entry of tail-anchored proteins (GET; 3.A.19) pathways. Many proteins are inserted independently of both SRP and GET (Tirincsi et al. 2021). Aviram et al. 2016 performed a systematic visual screen using the yeast, Saccharomyces cerevisiae, and uncovered three previously uncharacterized proteins whose loss affected targeting. These proteins may work together in parallel with the SRP and GET pathways to target a broad range of substrate proteins to the endoplasmic reticulum. The three proteins, Snd1, Snd2 and Snd3 (for SRP-independent targeting), can compensate for the loss of both the SRP and GET pathways, and act as a backup targeting system. This explains why it had previously not been possible to demonstrate complete loss of targeting for some substrates (Aviram et al. 2016).The Snd2 protein has many eukaryotic homologues, and these proteins comprise the TMEM208 family (TC# 9.B.26).The large (877 aa) Snd1 protein has no apparent TMSs; Snd2 has181 aas and 4 TMSs, and the Snd3 protein has 188 aas and 2 or 3 TMSs.

The generalized reaction catalyzed by the SND proteins is:

Proteins (cytoplasmic ribosome) → Proteins (ER lumen or membrane)